EC 3.7.1 (BRENDA)
BRENDA pathways: 3-phenylpropionate degradation; non-pathway related
KEGG pathways: Aminobenzoate degradation; Benzoate degradation; Limonene and pinene degradation; Microbial metabolism in diverse environments; Nitrotoluene degradation; Polycyclic aromatic hydrocarbon degradation; Tyrosine metabolism
MetaCyc pathways: 2,4-dinitrotoluene degradation; 2-isopropylphenol degradation; 2-propylphenol degradation; 3-hydroxy-4-methyl-anthranilate biosynthesis I; 4-hydroxybenzoate biosynthesis I (eukaryotes); 4-hydroxybenzoate biosynthesis IV (plants); 5-nitroanthranilate degradation; Amaryllidacea alkaloids biosynthesis; D-arabinose degradation IV; D-xylose degradation VI; L-arabinose degradation V; benzoyl-CoA degradation III (anaerobic); dibenzo-p-dioxin degradation; gallate degradation III (anaerobic); gentisate degradation I; limonene degradation IV (anaerobic); menaquinol-4 biosynthesis II; methyl tert-butyl ether degradation; myo-inositol degradation II; p-cumate degradation to 2-hydroxypentadienoate; vanillin biosynthesis I